HS 1030
Homo sapiens, Comparative Toxicogenomics Database, MeSH C403899

HS 1030 results in decreased expression of protein:
- CCNA2, CCND1, CCNE1, CDK2, CDK4, CDK6, RB1 (PMID 15202011)

HS 1030 results in increased expression of protein:
- CDKN1A (PMID 15202011)

Interactions in context:
- HS 1030 promotes the reaction [RB1 protein binds to E2F1 protein] (PMID 15202011)
